VX-agent
Cavia porcellus, Comparative Toxicogenomics Database, MeSH C009680

VX-agent results in increased expression of protein:
- ACAT2, ALDOA, CAT, ENO3, HP, IDH1, SERPINA5, SORD (PMID 32720192)

VX-agent results in decreased activity of protein:
- ACHE (PMID 18059069)
- BCHE (PMID 20599844)

VX-agent results in decreased expression of protein:
- APOC1, APOC2 (PMID 32720192)

VX-agent affects the expression of protein:
- AFP (PMID 32720192)

Interactions in context:
- asoxime chloride inhibits the reaction [VX-agent results in decreased activity of ACHE protein] (PMID 19778239, 20433814, 29129798)
- isonitrosoacetone inhibits the reaction [VX-agent results in decreased activity of ACHE protein] (PMID 20230808)
- N,N'-monomethylenebis(pyridiniumaldoxime) inhibits the reaction [VX-agent results in decreased activity of ACHE protein] (PMID 19778239, 20433814)
- Obidoxime Chloride inhibits the reaction [VX-agent results in decreased activity of ACHE protein] (PMID 20599844)
- pralidoxime inhibits the reaction [VX-agent results in decreased activity of ACHE protein] (PMID 19778239, 20433814)
- Trimedoxime inhibits the reaction [VX-agent results in decreased activity of ACHE protein] (PMID 19778239)
- [BCHE protein binds to BCHE protein] which results in decreased susceptibility to VX-agent (PMID 20513442)
- Obidoxime Chloride inhibits the reaction [VX-agent results in decreased activity of BCHE protein] (PMID 20599844)

Effects on cell and tissue processes:
- VX-agent affects fatty acid metabolic process, in Plasma (PMID 32720192)
- [VX-agent affects fatty acid metabolic process] which results in decreased abundance of Arachidonic Acid, in Plasma (PMID 32720192)
- [VX-agent affects fatty acid metabolic process] which results in decreased abundance of Docosahexaenoic Acids, in Plasma (PMID 32720192)
- [VX-agent affects fatty acid metabolic process] which results in decreased abundance of Linoleic Acid, in Plasma (PMID 32720192)
- [VX-agent affects fatty acid metabolic process] which results in decreased abundance of Oleic Acid, in Plasma (PMID 32720192)
- VX-agent affects metabolic process, in Plasma (PMID 32720192)
- [VX-agent affects metabolic process] which affects the abundance of Fumarates, in Plasma (PMID 32720192)
- [VX-agent affects metabolic process] which affects the abundance of Pyruvic Acid, in Plasma (PMID 32720192)
- [VX-agent affects metabolic process] which affects the abundance of Succinic Acid, in Plasma (PMID 32720192)
- [VX-agent affects metabolic process] which results in decreased abundance of Hexoses, in Plasma (PMID 32720192)
- [VX-agent affects metabolic process] which results in decreased abundance of Ketoglutaric Acids, in Plasma (PMID 32720192)
- [VX-agent affects metabolic process] which results in increased abundance of Aconitic Acid, in Plasma (PMID 32720192)
- [VX-agent affects metabolic process] which results in increased abundance of Citric Acid, in Plasma (PMID 32720192)
- [VX-agent affects metabolic process] which results in increased abundance of Oxaloacetic Acid, in Plasma (PMID 32720192)
